Type: synthetic organic

Targets:
M1 receptor [Chrm1] (antagonist; pKi 5.6; rat; PMID 12235229)
M2 receptor [CHRM2] (antagonist; pKi 5.4; human; PMID 12235229)
M3 receptor [Chrm3] (antagonist; pKi 6.0; rat; PMID 12235229)
M3 receptor [CHRM3] (antagonist; pKi 6.0; human; PMID 12235229)
M4 receptor [CHRM4] (antagonist; pKi 5.3; human; PMID 12235229)
M5 receptor [CHRM5] (antagonist; pKi 5.2; human; PMID 12235229)

Ligand: lithocholylcholine